Polypeptide N-acetylgalactosaminyltransferase-like protein 2 (gene GALNTL2, UniProt Q8N3T1, HMDBP00997, locus 3p25.1); also called GalNAc-T-like protein 2, Polypeptide GalNAc transferase-like protein 2, Protein-UDP acetylgalactosaminyltransferase-like protein 2, UDP-GalNAc:polypeptide N-acetylgalactosaminyltransferase-like protein 2, pp-GaNTase-like protein 2

Organism: Homo sapiens
EC: 2.4.1.41
Location: Golgi apparatus membrane; Single-pass type II membrane protein
General function: Involved in polypeptide N-acetylgalactosaminyltransfera
Specific function: Catalyzes the initial reaction in O-linked oligosaccharide biosynthesis, the transfer of an N-acetyl-D-galactosamine residue to a serine or threonine residue on the protein receptor. Although it displays a much weaker activity toward all substrates tested compared to GALNT2, it is able to transfer up to seven GalNAc residues to the Muc5AC peptide, suggesting that it can fill vicinal Thr/Ser residues in cooperation with other GALNT proteins. Prefers Muc1a as substrate.
Domains: Glycos_transf_2 (PF00535), Ricin_B_lectin (PF00652)

Reactions
UDP-N-acetyl-alpha-D-galactosamine + polypeptide = Uridine 5'-diphosphate + N-acetyl-alpha-D-galactosaminyl-polypeptide (experimental data)
UDP-N-acetyl-D-galactosamine + Protein serine = UDP+Tn antigen (experimental data; R05907)

Pathways
Mucin type O-glycan biosynthesis (map00512); protein glycosylation

Associated metabolites
Calcium; Manganese; Uridine diphosphate-N-acetylgalactosamine; Uridine 5'-diphosphate; Lactosamine; UDP-N-acetyl-alpha-D-galactosamine

Gene Ontology
Biological process: post-translational protein modification; O-glycan processing
Cellular component: integral to membrane; Golgi membrane; transport vesicle
Molecular function: polypeptide N-acetylgalactosaminyltransferase activity

References
PMID 14702039, PMID 15489334, PMID 17974005, PMID 12975309, PMID 16641997, PMID 15147861, PMID 11597177